MNXR149409: reaction in the MetaNetX namespace

Reaction: Protoemetine (MNXM1108079) + tryptamine (MNXM806) = Deoxytubulosine (MNXM6236)
Not balanced or not checked.

The same reaction in each source database:
- KEGG R05895: Protoemetine + Tryptamine <=> Deoxytubulosine
